long-chain fatty acid activation

Source: MetaCyc pathway diagram

Identifier: PWY-5143

Processes:
1. coenzyme A + ATP + a long-chain fatty acid => AMP + diphosphate + a long-chain acyl-CoA
   catalysed by: AT1G64400; long-chain acyl-CoA synthetase 9 [plastid envelope]; LACS 1 [endoplasmic reticulum membrane] (needs or is activated by Mg2+ [endoplasmic reticulum membrane]) (inhibited by triacsin C [endoplasmic reticulum membrane], 5,8,11,14-icosatetraynoate [endoplasmic reticulum membrane]); medium-chain acyl-CoA synthetase [peroxisomal membrane]; AT2G04350; long-chain-fatty-acid--CoA ligase 1; AT4G11030; FATP-2 [peroxisomal membrane]; AT2G47240; AT4G23850; long-chain acyl-CoA synthetase 7 [peroxisome]; long-chain-fatty-acid—CoA ligase; long-chain acyl-CoA synthetase 6 [peroxisome]
